# ER membrane protein complex subunit 1
KEGG ortholog K23562
Symbol: EMC1

[Diseases]
Cerebellar atrophy, visual impairment, and psychomotor retardation (H02274)

[Functional classification]
KEGG Orthology (KO) > Brite Hierarchies > Protein families: genetic information processing > Membrane trafficking
Membrane trafficking > Endoplasmic reticulum (ER) - Golgi transport > Others > ER membrane protein complex

[Genes in model organisms]
Homo sapiens (human): EMC1
Mus musculus (house mouse): Emc1
Drosophila melanogaster (fruit fly): EMC1
Caenorhabditis elegans (nematode): emc-1
Saccharomyces cerevisiae (budding yeast): EMC1
Arabidopsis thaliana (thale cress): AT5G11560
Rattus norvegicus (rat): Emc1
Danio rerio (zebrafish): emc1
Schizosaccharomyces pombe (fission yeast): emc1
Oryza sativa japonica (Japanese rice): 4338159

[Cross-references]
TC: 3.A.27.1

[References]
Bagchi P et al. EMC1-dependent stabilization drives membrane penetration of a partially destabilized non-enveloped virus. Elife 5:e21470 (2016) doi:10.7554/eLife.21470
